MNXR167905: reaction in the MetaNetX namespace

Reaction: hexadecan-1-ol + a 1-acylglycerone 3-phosphate = a fatty acid + 1-O-hexadecylglycerone 3-phosphate
Not balanced or not checked.
Compounds:
- hexadecan-1-ol (MNXM1370881; chebi:16125), C16H34O, charge 0, SMILES CCCCCCCCCCCCCCCCO
- a 1-acylglycerone 3-phosphate (MNXM731566; chebi:57534), C4H4O7P*, charge -2, SMILES [*]C(=O)OCC(=O)COP(=O)([O-])[O-]
- a fatty acid (MNXM1371144; chebi:28868), CO2*, charge -1, SMILES [*]C(=O)[O-]
- 1-O-hexadecylglycerone 3-phosphate (MNXM145649; chebi:77429), C19H37O6P, charge -2, SMILES CCCCCCCCCCCCCCCCOCC(=O)COP(=O)([O-])[O-]

The same reaction in each source database:
- Rhea 40935: a 1-acylglycerone 3-phosphate + hexadecan-1-ol = 1-O-hexadecylglycerone 3-phosphate + a fatty acid + H(+)
